A human gene variant entry

Variations:
- mutations; OmimVar: 173515

Networks:
- Coagulation cascade (nt06514)

Diseases:
- Macrothrombocytopenia (H01740)

Name of this variant: GP9 mutation
KEGG variant 2815v1, Homo sapiens
Type: Loss of function
Gene: GP9  platelet glycoprotein IX precursor

References:
- Clemetson JM et al. Variant Bernard-Soulier syndrome associated with a homozygous mutation in the leucine-rich domain of glycoprotein IX. Blood 84:1124-31 (1994) PMID:8049428
